Reaction: cis-aconitate (MNXM1092518) + ubiquinol-2 (MNXM13204) = tricarballylate (MNXM4854) + ubiquinone-2 (MNXM723089)
Mass and charge balanced.
Compounds:
- cis-aconitate (MNXM1092518; chebi:16383), C6H3O6, charge -3, SMILES O=C([O-])/C=C(/CC(=O)[O-])C(=O)[O-]
- ubiquinol-2 (MNXM13204; chebi:167578), C19H28O4, charge 0, SMILES COC1=C(O)C(C)=C(C/C=C(\C)CCC=C(C)C)C(O)=C1OC
- tricarballylate (MNXM4854; chebi:62517), C6H5O6, charge -3, SMILES O=C([O-])CC(CC(=O)[O-])C(=O)[O-]
- ubiquinone-2 (MNXM723089; chebi:46372), C19H26O4, charge 0, SMILES COC1=C(OC)C(=O)C(C/C=C(\C)CCC=C(C)C)=C(C)C1=O

The same reaction in each source database:
- ModelSEED: Q + tricarballylate = cis-Aconitate + QH2

Names: tricarballylate dehydrogenase

Source identifiers: ModelSEED rxn12302
MetaNetX MNXR144774
